Reaction: H2O + Agmatine <-> NH3 + N-Carbamoylputrescine (SABIO-RK)
Pathways: Arginine and proline metabolism; Metabolic pathways; Nitrogen metabolism
KEGG Reaction: R01416
MetaNetX Reaction: MNXR95529
Rhea Reaction: 18039
MetaCyc Reaction: AGMATINE-DEIMINASE-RXN

Enterococcus faecalis: agmatine deiminase (EC 3.5.3.12).
  Agmatine + H2O => N-Carbamoylputrescine + NH3; rate law Competitive inhibition; recombinant; pH 7.8, 37 °C; Ki(Arcaine) 2.8e-05 ± 5e-06 M
Enterococcus faecalis: agmatine deiminase (EC 3.5.3.12), aguA (Q837U5). Source: The gene cluster for agmatine catabolism of Enterococcus faecalis: study of recombinant putrescine transcarbamylase and agmatine deiminase and a snapshot of agmatine deiminase catalyzing its reaction (PMID 17028272).
  H2O + Agmatine => NH3 + N-Carbamoylputrescine; recombinant; pH 7.8, 37 °C; concentration(Agmatine) 0 to 0.005 M, Km(Agmatine) 3.5e-05 ± 3e-06 M, Vmax 0.0003717 ± 6.667e-06 katal g^-1
Pseudomonas aeruginosa: agmatine deiminase (EC 3.5.3.12).
  Agmatine + H2O => NH3 + N-Carbamoylputrescine; recombinant; kcat 4.2 ± 0.2 s^-1, Km(Agmatine) 0.0006 ± 5e-05 M